Equation: a monocarboxylic acid amide + H2O = a monocarboxylate + NH4(+)
Left side:
- a monocarboxylic acid amide [N-acylammonia]: CHEBI:83628; formula CH2NOR, charge 0; SMILES *C(N)=O
- H2O [water]: CHEBI:15377; formula H2O, charge 0; SMILES O
Right side:
- a monocarboxylate [monocarboxylic acid anion]: CHEBI:35757; formula CO2R, charge -1; SMILES *C(=O)[O-]
- NH4(+) [ammonium]: CHEBI:28938; formula H4N, charge 1; SMILES [NH4+]
Reaction SMILES (left to right): *C(N)=O.[H]O[H]>>*C(=O)[O-].[H][N+]([H])([H])[H]
Status: approved, chemically balanced.
General form of 28 reaction(s):
- pentanamide + H2O = pentanoate + NH4(+) (RHEA:10000)
- L-tryptophanamide + H2O = L-tryptophan + NH4(+) (RHEA:11012)
- nicotinamide + H2O = nicotinate + NH4(+) (RHEA:14545)
- (R)-carnitinamide + H2O = (R)-carnitine + NH4(+) (RHEA:17537)
- L-asparagine + H2O = L-aspartate + NH4(+) (RHEA:21016)
- formamide + H2O = formate + NH4(+) (RHEA:21948)
- L-prolinamide + H2O = L-proline + NH4(+) (RHEA:26510)
- (S)-piperazine-2-carboxamide + H2O = (S)-piperazine-2-carboxylate + NH4(+) (RHEA:26550)
- acrylamide + H2O = acrylate + NH4(+) (RHEA:34367)
- indole-3-acetamide + H2O = (indol-3-yl)acetate + NH4(+) (RHEA:34371)
- 4-guanidinobutanamide + H2O = 4-guanidinobutanoate + NH4(+) (RHEA:34375)
- pyrazinamide + H2O = pyrazine-2-carboxylate + NH4(+) (RHEA:35063)
- L-alaninamide + H2O = L-alanine + NH4(+) (RHEA:37231)
- acetamide + H2O = acetate + NH4(+) (RHEA:45048)
- 2-phenylacetamide + H2O = 2-phenylacetate + NH4(+) (RHEA:64820)
- 1-naphthaleneacetamide + H2O = 1-naphthaleneacetate + NH4(+) (RHEA:64824)
- propanamide + H2O = propanoate + NH4(+) (RHEA:68112)
- butanamide + H2O = butanoate + NH4(+) (RHEA:87035)
- lactamide + H2O = lactate + NH4(+) (RHEA:87039)
- hexanamide + H2O = hexanoate + NH4(+) (RHEA:87047)
- cyclohexane-1-carboxamide + H2O = cyclohexane-1-carboxylate + NH4(+) (RHEA:87051)
- 2-methylacrylamide + H2O = 2-methylprop-2-enoate + NH4(+) (RHEA:87055)
- benzamide + H2O = benzoate + NH4(+) (RHEA:87059)
- 4-methylbenzamide + H2O = 4-methylbenzoate + NH4(+) (RHEA:87063)
- 3-phenylpropanamide + H2O = 3-phenylpropanoate + NH4(+) (RHEA:87067)
- 2-phenylpropanamide + H2O = (2S)-2-phenylpropanoate + NH4(+) (RHEA:87071)
- (S)-piperidine-2-carboxamide + H2O = L-pipecolate + NH4(+) (RHEA:87187)
- L-methioninamide + H2O = L-methionine + NH4(+) (RHEA:87191)

Enzymes curated in Swiss-Prot (66 proteins, 50 organisms):
- Arabidopsis thaliana (Mouse-ear cress): At4g34880 (A0A1P8B760; by similarity); AMI1 (Q9FR37; physiological direction left-to-right; experimental; PMID:12620340, PMID:17555521, PMID:27135507)
- Geobacillus stearothermophilus (Bacillus stearothermophilus): (Q9RQ17; physiological direction left-to-right; experimental; PMID:10689071)
- Helicobacter pylori (strain ATCC 700392 / 26695) (Campylobacter pylori): amiE (O25067; experimental; PMID:11359566, PMID:9364923)
- Oryza sativa subsp. japonica (Rice): AMI1 (Q7XTK3; experimental; PMID:27135507)
- Parageobacillus thermoglucosidasius (Geobacillus thermoglucosidasius): amiE (B8XSK7; physiological direction left-to-right; experimental; PMID:22639115)
- Rhodococcus erythropolis (Arthrobacter picolinophilus): aam (K9NBS6; experimental; PMID:21073421); amdA (P22984); amiE (Q01360)
- Rhodococcus rhodochrous: amdA (P84650; experimental)
- Rhodococcus sp: ami (Q7DKE4; physiological direction left-to-right; experimental; PMID:19819352)
- Saccharolobus solfataricus (strain ATCC 35092 / DSM 1617 / JCM 11322 / P2) (Sulfolobus solfataricus): SSO2122 (P95896; physiological direction left-to-right; experimental; PMID:11453462)
- Alcanivorax borkumensis (strain ATCC 700651 / DSM 11573 / NCIMB 13689 / SK2): amiE (Q0VN20; by sequence model)
- Archaeoglobus fulgidus (strain ATCC 49558 / DSM 4304 / JCM 9628 / NBRC 100126 / VC-16): AF_1954 (O28325)
- Aspergillus nidulans (strain FGSC A4 / ATCC 38163 / CBS 112.46 / NRRL 194 / M139) (Emericella nidulans): amdS (P08158)
- Aspergillus oryzae (strain ATCC 42149 / RIB 40) (Yellow koji mold): amdS (Q12559)
- Bacillus sp: amiE (Q9L543)
- Bradyrhizobium diazoefficiens (strain JCM 10833 / BCRC 13528 / IAM 13628 / NBRC 14792 / USDA 110): amiE (Q89VS2; by sequence model)
- Bradyrhizobium sp. (strain BTAi1 / ATCC BAA-1182): amiE (A5EDA7; by sequence model)
- Bradyrhizobium sp. (strain ORS 278): amiE (A4Z057; by sequence model)
- Burkholderia cenocepacia (strain HI2424): amiE (A0B137; by sequence model)
- Burkholderia orbicola (strain AU 1054): amiE (Q1BP24; by sequence model)
- Burkholderia orbicola (strain MC0-3): amiE (B1K2X7; by sequence model)
- Curvularia clavata: kk1C (A0A348AXX5; curator inference; PMID:29686660)
- Delftia acidovorans (strain DSM 14801 / SPH-1): amiE (A9C011; by sequence model)
- Gibberella moniliformis (strain M3125 / FGSC 7600) (Maize ear and stalk rot fungus) (Fusarium verticillioides): AMD1 (P9WEP6; curator inference; PMID:26808652); FVEG_08295 (W7MLD8; curator inference; PMID:26808652); AMD2 (W7MTI6; curator inference; PMID:26808652)
- Helicobacter acinonychis (strain Sheeba): amiE (Q17YA2; by sequence model)
- Helicobacter pylori (strain DSM 105292 / G27): amiE (B5ZA60; by sequence model)
- Helicobacter pylori (strain HPAG1): amiE (Q1CUK9; by sequence model)
- Helicobacter pylori (strain J99 / ATCC 700824) (Campylobacter pylori J99): amiE (Q9ZME1; by sequence model)
- Helicobacter pylori (strain P12): amiE (B6JKM3; by sequence model)
- Helicobacter pylori (strain Shi470): amiE (B2USC5; by sequence model)
- Marinobacter nauticus (strain ATCC 700491 / DSM 11845 / VT8) (Marinobacter aquaeolei): amiE (A1U7G1; by sequence model)
- Mycobacterium bovis (strain ATCC BAA-935 / AF2122/97): amiA2 (P63491); amiB2 (P63493); amiC (P63495); amiD (P63497)
- Mycobacterium leprae (strain TN): amiC (O33040)
- Mycobacterium tuberculosis (strain ATCC 25618 / H37Rv): amiD (P9WQ93); amiC (P9WQ95); amiB2 (P9WQ97); amiA2 (P9WQ99)
- Mycobacterium tuberculosis (strain CDC 1551 / Oshkosh): amiD (P9WQ92); amiC (P9WQ94); amiB2 (P9WQ96); amiA2 (P9WQ98)
- Mycolicibacterium smegmatis (Mycobacterium smegmatis): amdA (Q07838)
- Nocardia farcinica (strain IFM 10152): amiE (Q5Z1U0; by sequence model)
- Pseudomonas aeruginosa (strain ATCC 15692 / DSM 22644 / CIP 104116 / JCM 14847 / LMG 12228 / 1C / PRS 101 / PAO1): amiE (P11436)
- Pseudomonas aeruginosa (strain LESB58): amiE (B7V2X1; by sequence model)
- Pseudomonas aeruginosa (strain UCBPP-PA14): amiE (Q02QK0; by sequence model)
- Pseudomonas chlororaphis (Pseudomonas aureofaciens): (P27765)
- Pseudomonas fluorescens (strain SBW25): amiE (C3K9E6; by sequence model)
- Pseudomonas paraeruginosa (strain DSM 24068 / PA7) (Pseudomonas aeruginosa (strain PA7)): amiE (A6V262; by sequence model)
- Pseudomonas putida (Arthrobacter siderocapsulatus): (O69768)
- Pseudomonas putida (strain ATCC 700007 / DSM 6899 / JCM 31910 / BCRC 17059 / LMG 24140 / F1): amiE (A5W2C0; by sequence model)
- Rhodococcus erythropolis (strain PR4 / NBRC 100887): amiE (C0ZNE8; by sequence model)
- Saccharomyces cerevisiae (strain ATCC 204508 / S288c) (Baker's yeast): AMD2 (P22580)
- Schizosaccharomyces pombe (strain 972 / ATCC 24843) (Fission yeast): SPCC550.07 (O59805); SPBPB8B6.03 (Q8TFF9); SPAC869.01 (Q9URY4)
- Synechocystis sp. (strain ATCC 27184 / PCC 6803 / Kazusa): sll0828 (Q55424)
- Thioalkalivibrio sulfidiphilus (strain HL-EbGR7): amiE (B8GQ39; by sequence model)
- Variovorax paradoxus (strain S110): amiE (C5CWZ4; by sequence model)

Literature: PMID:16748573, PMID:14800883

Enzyme classification: EC 3.5.1.4, amidase
Gene Ontology function: GO:0004040 amidase activity
Cross-references: MetaCyc AMIDASE-RXN; KEGG R03909
Rhea entry RHEA:12020.
